Exosomal miR-500 Derived From Lipopolysaccharide-Treated Macrophage Accelerates Liver Fibrosis by Suppressing MFN2
Exosomal miR-500 Derived From Lipopolysaccharide-Treated Macrophage Accelerates Liver Fibrosis by Suppressing MFN2. Lisha Chen, et al. Front Cell Dev Biol. 2021;9:716209. PMC8525629, F8

The role of exosomal miR-500 in the communication between macrophages and HSCs. In LPS-treated macrophages, miR-500 was highly expressed and then included into the multivesicular endosomes, which were secreted into intercellular space. After these exosomes being uptaken by recipient cells, the miR-500 in exosomes would inhibit the expression MFN2 by binding with its 3′ UTR, consequently promoting the proliferation and activation of HSC via TGF-β/Smad signaling pathway and accelerating liver fibrosis.
